Mechanism of action of paclitaxel
Paclitaxel and Its Evolving Role in the Management of Ovarian Cancer. Nirmala Chandralega Kampan, et al. Biomed Res Int. 2015;2015:413076. PMC4475536, F3

Mechanism of action of paclitaxel. Paclitaxel targets microtubules. At high concentration, PTX causes mitotic arrest at G2/M phase whereas at low concentration, apoptosis is induced at G0 and G1/S phase either via Raf-1 kinase activation or p53/p21 depending on the dose concentration. Even at lower dose but with exposure beyond 24 hours, paclitaxel can cause mitotic arrest. Paclitaxel also activates multiple signaling pathway to exert proapoptotic activity as well as immunomodulatory effect. Paclitaxel also develops resistance via these signaling pathways. PTX: Paclitaxel, TLR4: Toll-like receptor 4, G0: resting phase, G1; cells enlarge and make new protein, S phase: DNA replication, G2: preparation for division, M phase: cell division/mitosis, Raf-1: Raf kinase family, MEK/MAPK: mitogen activated protein kinase, IRAK: IL-1 receptor associated kinase, TRAF: TNFR associated factor, NF-κB: nuclear factor kappa B, TRIF/TRAM: TIR-domain-containing adapter-inducing interferon-β, TKR: tyrosine kinase receptor, VEGFR: vascular endothelial growth receptor, PI3K: phosphoinositide 3-kinase, JAK: janus kinase, STAT: signal transducer and activator of transcription factor.

Text mining of the figure suggests these Homo sapiens genes: TLR4, MYD88, SAMD9L, BAD
